Regulator: GCGR (glucagon receptor)
Species: Homo sapiens
Database: CollecTRI2
Regulator class: other regulator or complex
Content: signed links from curated resources and from text mining of abstracts (ExTRI2); counts in brackets are statements of an increase or a decrease

Activated targets (1):
- MFSD2A (MFSD2 lysolipid transporter A, lysophospholipid): GOA
